Organism: Metallosphaera sedula (strain ATCC 51363 / DSM 5348 / JCM 9185 / NBRC 15509 / TH2)

Sub-pathway: riboflavin from 2-hydroxy-3-oxobutyl phosphate and 5-amino-6-(D-ribitylamino)uracil
Step 1 of 2: 6,7-dimethyl-8-ribityllumazine synthase, gene ribH (Msed_0048), UniProt A4YCS3, EC 2.5.1.78
  (2S)-2-hydroxy-3-oxobutyl phosphate + 5-amino-6-(D-ribitylamino)uracil = 6,7-dimethyl-8-(1-D-ribityl)lumazine + phosphate + 2 H2O + H(+) [RHEA:26152]
  Function: Catalyzes the formation of 6,7-dimethyl-8-ribityllumazine by condensation of 5-amino-6-(D-ribitylamino)uracil with 3,4-dihydroxy-2-butanone 4-phosphate. This is the penultimate step in the biosynthesis of riboflavin.
  Evidence for the pathway: by sequence model

Pathway: riboflavin biosynthesis (cofactor biosynthesis) in Metallosphaera sedula (strain ATCC 51363 / DSM 5348 / JCM 9185 / NBRC 15509 / TH2).
